Dimethyldithiocarbamate
Homo sapiens, Comparative Toxicogenomics Database, MeSH D004125

Dimethyldithiocarbamate results in increased expression of protein:
- HMOX1 (PMID 25714994)

Interactions in context:
- [Gold binds to Dimethyldithiocarbamate] which results in increased expression of CDKN1B protein (PMID 17079469)
- Trientine inhibits the reaction [Dimethyldithiocarbamate results in increased expression of HMOX1 protein] (PMID 25714994)
- cupric chloride promotes the reaction [Dimethyldithiocarbamate results in decreased activity of and results in decreased ubiquitination of UBA1 protein] (PMID 25714994)
- Dimethyldithiocarbamate results in decreased activity of and results in decreased ubiquitination of UBA1 protein (PMID 25714994)
- Trientine inhibits the reaction [Dimethyldithiocarbamate results in decreased activity of and results in decreased ubiquitination of UBA1 protein] (PMID 25714994)
- zinc chloride promotes the reaction [Dimethyldithiocarbamate results in decreased activity of and results in decreased ubiquitination of UBA1 protein] (PMID 25714994)

Effects on cell and tissue processes:
- Dimethyldithiocarbamate results in increased copper ion import across plasma membrane, in HEK293 Cells (PMID 25714994)
- Trientine inhibits the reaction [Dimethyldithiocarbamate results in increased copper ion import across plasma membrane], in HEK293 Cells (PMID 25714994)
- Dimethyldithiocarbamate results in increased protein oxidation, in HEK293 Cells (PMID 25714994)
- Trientine inhibits the reaction [Dimethyldithiocarbamate results in increased protein oxidation], in HEK293 Cells (PMID 25714994)
